HIST4H4: innate immunity interactions
Curated in InnateDB. Organism: Homo sapiens.

CEBPD interacts with HIST4H4 (physical association; HIST4H4 dna). chromatin immunoprecipitation array, keratinocyte, breast, PMID 21072181
EZH2 interacts with HIST4H4 (physical association). anti bait coimmunoprecipitation, epithelial cell, prostate gland, PMID 24457600; affinity chromatography technology, PMID 24457600
HIST4H4 interacts with BRD7 (physical association). pull down, PMID 12489984
HIST4H4 interacts with YWHAE (physical association; HIST4H4 dna). anti tag coimmunoprecipitation, epithelial cell, embryonic kidney cell line, PMID 20462248; affinity chromatography technology, PMID 20462248
HIST4H4 physically interacts with CASP8 (physical interaction). chromatin immunoprecipitation assays, neuroblast, neuroblastoma cell line, PMID 17036321
HIST4H4 physically interacts with CCNB1 (physical interaction; CCNB1 as promoter; CCNB1 dna). chromatin immunoprecipitation assays, neuroblast, neuroblastoma cell line, PMID 17036321